Glucagon-like Peptide-1 (GLP1) regulates insulin secretion

Organism: Homo sapiens
Source: Reactome R-HSA-381676; GO: positive regulation of insulin secretion (GO:0032024)

Glucagon-like Peptide-1 (GLP-1) is secreted by L-cells in the intestine in response to glucose and fatty acids. GLP-1 circulates to the beta cells of the pancreas where it binds a G-protein coupled receptor, GLP-1R, on the plasma membrane. The binding activates the heterotrimeric G-protein G(s), causing the alpha subunit of G(s) to exchange GDP for GTP and dissociate from the beta and gamma subunits.
The activated G(s) alpha subunit interacts with Adenylyl Cyclase VIII (Adenylate Cyclase VIII, AC VIII) and activates AC VIII to produce cyclic AMP (cAMP). cAMP then has two effects: 1) cAMP activates Protein Kinase A (PKA), and 2) cAMP activates Epac1 and Epac2, two guanyl nucleotide exchange factors.
Binding of cAMP to PKA causes the catalytic subunits of PKA to dissociate from the regulatory subunits and become an active kinase. PKA is known to enhance insulin secretion by closing ATP-sensitive potassium channels, closing voltage-gated potassium channels, releasing calcium from the endoplasmic reticulum, and affecting insulin secretory granules. The exact mechanisms for PKA's action are not fully known. After prolonged increases in cAMP, PKA translocates to the nucleus where it regulates the PDX-1 and CREB transcription factors, activating transcription of the insulin gene.
cAMP produced by AC VIII also activates Epac1 and Epac2, which catalyze the exchange of GTP for GDP on G-proteins, notably Rap1A. Rap1A regulates insulin secretory granules and is believed to activate the Raf/MEK/ERK mitogenic pathway leading to proliferation of beta cells. The Epac proteins also interact with RYR calcium channels on the endoplasmic reticulum, the SUR1 subunits of ATP-sensitive potassium channels, and the Piccolo:Rim2 calcium sensor at the plasma membrane.
PMID: 11078440, 17900700, 9914469, 17306374, 15569269, 8830891, 11815463, 12475787

Part of: Regulation of insulin secretion

Steps, following the curated links (steps without a link are placed after those that make their inputs):

Step 1: GLP1R binds GLP1
mature GLP1 [extracellular region] + GLP1R:Heterotrimeric G(s):GDP [plasma membrane] => GLP1:GLP1R:Heterotrimeric G(s):GDP [plasma membrane]
Catalyst: mature GLP1 [extracellular region], receptor ligand activity
Glucagon-like Peptide-1 is synthesized in intestinal L-cells in response to the presence of glucose and fatty acids absorbed from the intestine. Most GLP-1 is the GLP-1 (7-36) amidated form; some GLP-1 is the GLP-1 (7-37) form. GLP-1 circulates to the pancreas where it binds the Glucagon-like Peptide-1 Receptor (GLP-1R), a G-protein coupled receptor located on the plasma membrane of beta cells. GLP-1R is a seven-pass transmembrane protein and a member of the B family of GPCRs, which have N-terminal extracellular domains of 100-150 amino acids. GLP-1 interacts with the extracellular N-terminal region of GLP-1R.
Where:
  mature GLP1 = any of ArgN-GCG(98-127), GCG(98-128)
  ArgN-GCG(98-127): with L-arginine amide at 127
  GLP1R:Heterotrimeric G(s):GDP = complex of G alpha (s):GDP, G-beta:G-gamma (candidates), GLP1R
  G alpha (s):GDP = complex of GNAS, GDP
  GNAS = any of GNAS2, GNAS1
  G-beta:G-gamma (candidates) = complex of G-protein gamma subunit, G-protein beta subunit
  G-protein gamma subunit = any of GNGT1, GNG13, GNG2, GNG3, GNG4, GNG5, GNG7, GNG8, GNGT2, GNG10, GNG11, GNG12
  G-protein beta subunit = any of GNB3, GNB4, GNB1, GNB2, GNB5
  GLP1:GLP1R:Heterotrimeric G(s):GDP = complex of G alpha (s):GDP, G-beta:G-gamma (candidates), GLP-1:GLP-1R
  GLP-1:GLP-1R = complex of mature GLP1, GLP1R
PMID: 12034449, 17306374, 19861722, 15569269, 8405712, 17444618, 8404634, 7589461, 8138058, 18287102
Follows, from another pathway: Glucagon-like Peptide 1 is secreted from intestinal L cells (in Synthesis, secretion, and inactivation of Glucagon-like Peptide-1 (GLP-1))
Followed by: step 2
Leads on, in another pathway, to: ADORA2B:Ade-Rib binds heterometric G-protein Gs (in ADORA2B mediated anti-inflammatory cytokines production); Liganded Gs-activating GPCRs bind inactive heterotrimeric Gs (in G alpha (s) signalling events)

Step 2: GLP1R:GLP1 activates G(s)
GLP1:GLP1R:Heterotrimeric G(s):GDP [plasma membrane] + GTP [cytosol] => GDP [cytosol] + GLP-1:GLP-1R:Heterotrimeric G(s):GTP [plasma membrane]
Catalyst: GLP1:GLP1R:Heterotrimeric G(s):GDP [plasma membrane], G protein-coupled receptor activity (active unit: GLP1R)
GLP-1R that has bound GLP-1 activates the alpha subunit of the heterotrimeric G-protein G(s) by protein-protein interaction between intracellular loop 3 of GLP-1R and G(s). The activation causes exchange of GDP for GTP by the alpha subunit of G(s).
Where:
  GLP-1:GLP-1R:Heterotrimeric G(s):GTP = complex of G-beta:G-gamma (candidates), Gs:GTP, GLP-1:GLP-1R
  Gs:GTP = complex of GTP, GNAS
PMID: 19859570, 17900700, 17306374, 15569269, 8405712
Followed by: step 3

Step 3: Heterotrimeric G(s) complex dissociates
G-alpha(s):GTP:G-beta:G-gamma => G-beta:G-gamma (candidates) + Gs:GTP
Takes place in: plasma membrane
Catalyst: G-alpha(s):GTP:G-beta:G-gamma, G protein activity (active unit: GNAS) (EC 3.6.5.2, 3.6.5.1)
The binding of GTP by G(s) alpha causes the heterotrimeric G-protein complex to reorientate, exposing previously bound faces of the G(s) alpha:GTP complex and the G-beta: G-gamma complex. Unlike the case with Gi/o heterotrimers, Gs heterotrimers are not observed to significantly dissociate in living cells.
Where:
  G-alpha(s):GTP:G-beta:G-gamma = complex of G-beta:G-gamma (candidates), Gs:GTP
PMID: 17900700, 17306374, 15569269, 8405712, 17095603, 18577758
Follows, from another pathway: AVP:AVPR2:heterotrimeric G(s) complex exchanges GDP for GTP (in Vasopressin regulates renal water homeostasis via Aquaporins)
Followed by: step 4
Leads on, in another pathway, to: G alpha (s) activates adenylate cyclase (in Vasopressin regulates renal water homeostasis via Aquaporins)

Step 4: G(s):GTP activates Adenylyl cyclase
Gs:GTP + Adenylyl cyclase => ADCY5,6,8:G-alpha(s):GTP
Takes place in: plasma membrane
Catalyst: Gs:GTP, adenylate cyclase activator activity (active unit: GNAS)
By analogy with adenylyl cyclases I and II, adenylyl cyclase VIII is activated by G(s) alpha:GTP by protein-protein interaction between G(s) alpha and the C2 region of adenylyl cyclase VIII, forming a complex. Adenylyl cyclase VIII is present in beta cells of rat and is activated by both G(s) alpha:GTP and calcium:calmodulin, thus integrating signals from both GLP-1 via G(s) alpha and glucose via calcium. Human beta cells contain adenylyl cyclases V and VI, which are also activated by G(s) alpha:GTP, and may contain additional adenylyl cyclases.
Where:
  Adenylyl cyclase = any of ADCY6, ADCY5, ADCY8
  ADCY5,6,8:G-alpha(s):GTP = complex of Gs:GTP, Adenylyl cyclase
PMID: 9417641, 17900700, 9920805, 17306374, 15569269, 13680124
Followed by: step 5

Step 5: ATP => 3',5'-cyclic AMP + diphosphate
ATP => cAMP + PPi
Takes place in: cytosol
Catalyst: ADCY5,6,8:G-alpha(s):GTP [plasma membrane], adenylate cyclase activity (active unit: ADCY8) (EC 4.6.1.1)
Activated adenylyl cyclase catalyzes the conversion of one molecule of ATP to one molecule of 3',5'-cyclic AMP (cAMP) and one molecule of pyrophosphate.
Where:
  cAMP = 3',5'-cyclic AMP(1-)
PMID: 9417641, 10318832, 17306374, 15569269, 13680124, 7589461
Followed by: step 6, step 10, step 7

Step 6: cAMP activates EPAC2
RAPGEF4 [plasma membrane] + 2 cAMP [cytosol] => RAPGEF4:cAMP Complex [plasma membrane]
Catalyst: RAPGEF4 [plasma membrane], cAMP binding
Each molecule of EPAC2 / RAPGEF4 binds 2 molecules of cAMP. EPAC2 binds cAMP less tightly than PKA binds cAMP so it is believed that EPAC2 binds cAMP after PKA is saturated. The binding of cAMP by EPAC2 activates the guanyl nucleotide exchange activity of EPAC2. EPAC2 also directly binds the SUR1 subunits of ATP-gated potassium channels (KATP channels) in beta cells so EPAC2 may regulate potassium transport.
EPAC2 interacts with the calcium sensor Piccolo in a complex with Rim2 at the cell membrane. This may influence exocytosis of insulin. EPAC2 also interacts with the ryanodine-sensitive calcium channel on the ER membrane and may cause release of calcium from the ER into the cytosol.
Where:
  RAPGEF4:cAMP Complex = complex of RAPGEF4, 2 cAMP
PMID: 16973695, 17306374, 12401793, 15569269, 12496249, 11071853, 18202100, 16613879
Followed by: step 11

Step 7: PKA:AKAP79:IQGAP1 complex dissociates to active PKA subunits in response to cAMP
PKA:AKAP79:IQGAP1 Complex [plasma membrane] + 4 cAMP [cytosol] => 2 PRKACA,PRKACB,PRKACG [cytosol] + cAMP:PKA:AKAP79:IQGAP1 Complex [plasma membrane]
Catalyst: PKA:AKAP79:IQGAP1 Complex [plasma membrane], cAMP binding (active unit: PKA regulatory subunit)
The inactive Protein Kinase A (PKA) complex contains 2 regulatory subunits and 2 catalytic subunits. Binding of the regulatory subunits to the catalytic subunits maintains inactivity. In humans there are 3 different catalytic subunits and 4 different regulatory subunits. The particular subunits present in the beta cells of the pancreas are unknown. In beta cells PKA is associated with AKAP79 and IQGAP1, which are believed to tether PKA to the inner surface of the plasma membrane.
Activation by cAMP occurs when each regulatory subunit binds 2 molecules of cAMP, causing dissociation of the catalytic subunits. The active catalytic subunits are thereby released to phosphorylate their target proteins.
Prolonged exposure to increased cAMP levels results in translocation of the active catalytic subunits to the nucleus, where they regulate the PDX-1 and CREB transcription factors and cause increased transcription of the insulin gene.
Where:
  PKA:AKAP79:IQGAP1 Complex = complex of IQGAP1, AKAP5, PKA tetramer
  PKA tetramer = complex of 2 PKA regulatory subunit, 2 PRKACA,PRKACB,PRKACG
  PKA regulatory subunit = any of PRKAR1A, PRKAR1B, PRKAR2A, PRKAR2B
  PRKACA,PRKACB,PRKACG = any of PRKACA, PRKACB, PRKACG
  cAMP:PKA:AKAP79:IQGAP1 Complex = complex of IQGAP1, AKAP5, cAMP:PKA regulatory subunit
  cAMP:PKA regulatory subunit = complex of 2 PKA regulatory subunit, 4 cAMP
PMID: 12180908, 12938160, 17306374, 15569269
Followed by: step 9, step 8
Leads on, in another pathway, to: KCNJ11 tetramer:ABCC8 tetramer binds 4xATP, closing the channel (in Regulation of insulin secretion)

Step 8: ER calcium channels open in response to activated PKA
Ca-channel (closed) => Ca-channel (open)
Takes place in: endoplasmic reticulum membrane
Catalyst: PRKACA,PRKACB,PRKACG [cytosol], potassium channel inhibitor activity
Activated Protein Kinase A promotes the release of calcium from the endoplasmic reticulum into the cytosol. This may be due to phosphorylation of ER calcium channels by PKA, however this has not been demonstrated.
Where:
  Ca-channel (closed) = any of IP3-gated Ca-channel type 1, IP3-gated Ca-channel type 2, IP3-gated Ca-channel type 3
  IP3-gated Ca-channel type 1 = complex of 4 ITPR1
  IP3-gated Ca-channel type 2 = complex of 4 ITPR2
  IP3-gated Ca-channel type 3 = complex of 4 ITPR3
  Ca-channel (open) = any of IP3-gated Ca-channel type 1 (open), IP3-gated Ca-channel type 2 (open), IP3-gated Ca-channel type 3 (open)
  IP3-gated Ca-channel type 1 (open) = complex of 4 ITPR1, 4 IP3
  IP3 = 1D-myo-inositol 1,4,5-trisphosphate(6-)
  IP3-gated Ca-channel type 2 (open) = complex of 4 ITPR2, 4 IP3
  IP3-gated Ca-channel type 3 (open) = complex of 4 ITPR3, 4 IP3
PMID: 10318832, 17306374, 15569269, 9488697, 8830891, 12475787, 12410638
Leads on, in another pathway, to: Exocytosis of Insulin (in Regulation of insulin secretion)

Step 9: Potassium voltage-gated channels close in reponse to PKA
Potassium voltage-gated channels (beta cell, open) => Potassium voltage-gated channels (beta cell, closed)
Takes place in: plasma membrane
Catalyst: PRKACA,PRKACB,PRKACG [cytosol], potassium channel inhibitor activity
Protein kinase A acts to antagonize voltage-gated potassium channels (Kv channels) by increasing the polarizing voltage required to open them. Maintenance of the Kv channels in the closed state prolongs depolarization and insulin secretion. The exact mechanism of the interaction between PKA and the Kv channels is unknown.
Where:
  Potassium voltage-gated channels (beta cell, open) = any of KCNB1, KCNG2, KCNS3, KCNC2
  Potassium voltage-gated channels (beta cell, closed) = any of KCNB1, KCNG2, KCNS3, KCNC2
PMID: 15955806, 17306374, 14988243, 15569269, 12475787
Leads on, in another pathway, to: Calcium Influx through Voltage-gated Calcium Channels (in Regulation of insulin secretion)

Step 10: cAMP activates EPAC1
cAMP [cytosol] + RAPGEF3 [plasma membrane] => Epac1:cAMP Complex [plasma membrane]
Catalyst: RAPGEF3 [plasma membrane], cAMP binding
Each molecule of RAPGEF3 / EPAC1 binds 1 molecule of cAMP. EPAC1 binds cAMP less tightly than PKA binds cAMP so it is believed that EPAC1 binds cAMP after PKA is saturated. The binding of cAMP by EPAC1 activates the guanyl nucleotide exchange activity of EPAC1. EPAC1 also binds the SUR1 subunit of ATP-gated potassium channels (KATP channels) in beta cells so EPAC1 may participate in direct regulation of potassium transport.
EPAC1 also interacts with the calcium sensor Piccolo in a complex with Rim2 at the cell membrane. This may influence exocytosis of insulin.
Where:
  Epac1:cAMP Complex = complex of cAMP, RAPGEF3
PMID: 16973695, 17306374, 12401793, 15569269, 12496249, 11071853, 18202100, 16613879
Followed by: step 11

Step 11: RAP1A exchanges GDP for GTP
GTP [cytosol] + RAP1A:GDP [plasma membrane] => GDP [cytosol] + RAP1A:GTP [plasma membrane]
Catalyst: Epac1,2:cAMP complex [plasma membrane], guanyl-nucleotide exchange factor activity
EPAC1 and EPAC2 are activated by binding cAMP and positively regulate the exchange of GDP for GTP by the small GTPase RAP1A. The downstream effects of RAP1A:GTP in beta cells are uncertain but may involve increasing the number of "restless newcomer" secretory granules near the plasma membrane and thereby increasing secretion of insulin.
Other effects of RAP1A :GTP may include regulating beta cell proliferation through activation of the Raf/MEK/ERK mitogenic cascade and activation of the PI3 Kinase/PDK/PKC cell growth pathway.
Where:
  RAP1A:GDP = complex of RAP1A, GDP
  RAP1A:GTP = complex of GTP, RAP1A
  Epac1,2:cAMP complex = any of Epac1:cAMP Complex, RAPGEF4:cAMP Complex
PMID: 15995848, 16973695, 17306374, 15569269

Step 12: GLP1R binds GLP1R agonists
GLP1R:Heterotrimeric G(s):GDP [plasma membrane] + GLP1R agonists [extracellular region] => GLP1R:GLP1R agonists [plasma membrane]
Glucagon-like peptide 1 receptor (GLP1R) is a G-protein coupled receptor for its endogenous incretin ligand glucagon-like peptide 1 (GLP1). It plays a role in the regulation of insulin secretion. GLP1R is highly expressed in pancreatic beta cells and its activation by GLP1 results in increasing insulin secretion and decreasing glucagon secretion, in a glucose dependent manner. Dipeptidyl peptidase-4 (DPP4) determines the half-life of GLP1 in the bloodstream. DPP4 cleaves two amino acids at the amino terminus of GLP1, rendering it biologically inactive.
Synthetic incretins which possess peptide structures that are more resistant to DPP4 degradation have been synthesised. They can act as GLP1R agonists (Miranda et al. 2008, Lau et al. 2015) and are used to treat type 2 diabetes mellitus (T2DM) (reviews - Holst 2004, Shaefer Jr et al. 2015, Lovshin 2017). GLP1R is also expressed in the brain where it can promote weight loss by mediating appetite suppression (Kinzig et al. 2002) and in the gastrointestinal tract where it can delay glucose absorption due to slower gastric emptying. Synthetic incretins can either be long-acting, once-weekly injectables (albiglutide, dulaglutide, semaglutide and exenatide (synthetic exendin-4)) or short-acting, once- or twice-daily injectables (lixisenatide and liraglutide).
The first GLP1R agonist exenatide is a synthetic version of exendin-4, an incretin hormone found in the saliva of the Gila monster Heloderma suspectum (Chen et al. 2006). It showed greater potency and a longer duration of action than native GLP1 when administered subcutaneously.
Where:
  GLP1R agonists = any of AVE-0010 (7387), AC 2993 (1135), NN2211 (1133), NN9535 (9724), dulaglutide (7638), albiglutide (7386)
  GLP1R:GLP1R agonists = complex of GLP1R:Heterotrimeric G(s):GDP, GLP1R agonists
PMID: 26308095, 26371721, 16386282, 15155141, 28942790, 18412318, 12451146

Members (48): 1133, 1135, 7386, 7387, 7638, 9724, ADCY5, ADCY6, ADCY8, AKAP5, GCG, GLP1R, GNAS, GNB1, GNB2, GNB3, GNB4, GNB5, GNG10, GNG11, GNG12, GNG13, GNG2, GNG3, GNG4, GNG5, GNG7, GNG8, GNGT1, GNGT2, IQGAP1, ITPR1, ITPR2, ITPR3, KCNB1, KCNC2, KCNG2, KCNS3, PRKACA, PRKACB, PRKACG, PRKAR1A, PRKAR1B, PRKAR2A, PRKAR2B, RAP1A, RAPGEF3, RAPGEF4